ModelSEED biochemistry: EC 3.1.25

3 reactions.

RXN0-2621.c (rxn26022): DNA with lesion <=> DNA without lesion. EC 3.1.25.-; MetaCyc RXN0-2621; not balanced as written (CPDFORMERROR)
unnamed reaction (rxn42389): H2O + DNA with lesion <=> DNA without lesion. EC 3.1.25.-; MetaCyc RXN0-2621; not balanced as written (CPDFORMERROR)
endodeoxyribonuclease (pyrimidine dimer) (rxn17824): H2O + DNA-With-Cyclobutane-Pyrimidine-Dimers <=> 5-Phospho-terminated-DNAs. EC 3.1.25.1; MetaCyc 3.1.25.1-RXN; also called T4 endonuclease V; bacteriophage T4 endodeoxyribonuclease V; deoxyribonuclease (pyrimidine dimer); not balanced as written (CPDFORMERROR)